Current Knowledge on Beetroot Bioactive Compounds: Role of Nitrate and Betalains in Health and Disease
Current Knowledge on Beetroot Bioactive Compounds: Role of Nitrate and Betalains in Health and Disease. Iñaki Milton-Laskibar, et al. Foods. 2021 Jun;10(6):1314. PMC8229785, F1

Nitrate–nitrite–nitric oxide pathway. Adapted from Niayakiru et al., 2020 [].
